Arsenic Trioxide (part 2 of 26)
Homo sapiens, Comparative Toxicogenomics Database, MeSH D000077237

- CSTF2, RYR3, ZNF28 (PMID 15894607)
- FOS, HSPA4, MT2A (PMID 14682389)
- IL1B, SUMO1, TNF (PMID 32240679)
- KRT8, PCK1, SLC37A4 (PMID 33634982)
- MAP1LC3A, SQSTM1, TP53 (PMID 20200477)
- ABCB1, ABCG2 (PMID 29274627)
- ACTA2, PPARA (PMID 30677399)
- BAX, FAS (PMID 11135700)
- BNIP3, BNIP3L (PMID 15592527)
- CAV1, CDH1 (PMID 17512576)
- CCL2, CCL7 (PMID 19828696)
- CCND1, CDC6 (PMID 20862710)
- CDC25A, FOXM1 (PMID 23255470)
- DNMT3A, FSCN1 (PMID 37424815)
- GATA2, ITGB3 (PMID 16360329)
- HIF1A, VEGFA (PMID 12482858)
- HMOX1, MAFF (PMID 16487037)
- KEAP1, PPARG (PMID 22684020)
- KLF4, MYC (PMID 29486283)
- MMP2, MMP9 (PMID 25728215)
- NCF1, NCF2 (PMID 15070760)
- NFE2L2, NQO1 (PMID 22155346)
- NFKBIA, PTEN (PMID 20534739)
- NOS2, PARP1 (PMID 25972196)
- NTRK1, NTRK3 (PMID 29898774)
- PTGS2, SOD1 (PMID 18588940)
- PTX3, VCAM1 (PMID 27750169)
- TERF1, TERF2 (PMID 15904916)
- TNFRSF10B, TNFSF10 (PMID 12851490)
- ANXA1 (PMID 25983101)
- AQP9 (PMID 21945491)
- ARL6IP5 (PMID 16430862)
- AS3MT (PMID 31355259)
- ATF4 (PMID 29266867)
- ATG5 (PMID 21594580)
- ATG7 (PMID 32284743)
- AURKA (PMID 16338065)
- BACH1 (PMID 29260515)
- BCL2 (PMID 18022205)
- BCL2L1 (PMID 23082001)
- BCL2L11 (PMID 17203211)
- BECN1 (PMID 16882451)
- BIRC5 (PMID 15587394)
- CASP3 (PMID 19208092)
- CASP9 (PMID 23980369)
- CBL (PMID 19457607)
- CCNB1 (PMID 12181429)
- CCNE1 (PMID 29159499)
- CD14 (PMID 20226526)
- CDKN1A (PMID 10850458)
- CDKN1B (PMID 20458559)
- CDKN2A (PMID 15191659)
- CEBPB (PMID 19690170)
- CETP (PMID 27622732)
- CTSD (PMID 23864846)
- CXCL8 (PMID 20501519)
- DAPK2 (PMID 28978663)
- DDIT3 (PMID 12883267)
- DNAJB1 (PMID 20724260)
- ERN1 (PMID 25449439)
- ESR1 (PMID 21687957)
- EZH2 (PMID 26592252)
- FADD (PMID 34953944)
- FASLG (PMID 20819644)
- FASLG (PMID 12684647)
- FBXW7 (PMID 24801890)
- FCGR1A (PMID 25758096)
- FLNC (PMID 36801614)
- GADD45A (PMID 15493360)
- GATA4 (PMID 31734849)
- GCLC (PMID 23426167)
- H2AX (PMID 31597699)
- HOXA9 (PMID 22541086)
- HSP27 (PMID 15665116)
- HSP90AA1 (PMID 18081892)
- HSPA1A (PMID 14610070)
- HSPA6 (PMID 15978632)
- ICAM1 (PMID 18055984)
- IL6 (PMID 25873331)
- IL7R (PMID 34108876)
- ITGAM (PMID 10648417)
- ITGAX (PMID 32587277)
- JUN (PMID 18633430)
- JUNB (PMID 23883479)
- LAMP1 (PMID 29307831)
- MAP1LC3B (PMID 30237538)
- MAPK3 (PMID 20164150)
- MAPK8IP1 (PMID 18566239)
- MBD2 (PMID 22558281)
- MYLK (PMID 32683294)
- NLRP3 (PMID 35226250)
- NME1 (PMID 12452020)
- NOTCH1 (PMID 29738779)
- NTRK2 (PMID 16569477)
- PAWR (PMID 16966277)
- PDCD4 (PMID 17259349)
- PINK1 (PMID 27318970)
- PRAM1 (PMID 15637062)
- PSMB1 (PMID 19549367)
- PTPN6 (PMID 29409467)
- PTPRC (PMID 25410152)
- PTTG1 (PMID 19371599)
- PYCARD (PMID 24993472)
- RASSF1 (PMID 20079060)
- RELA (PMID 27561292)
- RORB (PMID 38797699)
- SERPINF2 (PMID 11775254)
- SESN2 (PMID 29662624)
- SFRP1 (PMID 26966376)
- TAGLN (PMID 39059093)
- TGFB1 (PMID 20723295)
- TGIF1 (PMID 21649584)
- TIMP1 (PMID 15962302)
- TNFRSF10A (PMID 24377552)
- TNFRSF1A (PMID 17673311)
- TNFRSF9 (PMID 16010437)
- TP53 (PMID 10841286)
- TP53I11 (PMID 15225615)
- TRIB3 (PMID 32929351)
- TRPM4 (PMID 31054354)
- VDAC1 (PMID 22285227)
- XBP1 (PMID 22959511)

Arsenic Trioxide affects the expression of mRNA:
- BAG3, BAP1, CYP1B1, CYP2E1, GADD45A, HSPA1B, TNFRSF21, TNFRSF9, TNFSF13B (PMID 17530438)
- CDKN1A, DDIT3, EGR1, FOS, HSPA1A, IER2, JUN, ZFP36 (PMID 12749819)
- CCNA2, DAB2, EMP2, PODXL, PRSS2, PTK2B, PTMA (PMID 28786057)
- DDB2, FKBP5, LGALS8, MT1E, THBD, TXN, TXNRD1 (PMID 25873331)
- CXCR4, EIF4E, HBB, HIF1A, MAPK1 (PMID 20458559)
- BIRC5, CDK1, WEE1 (PMID 18088464)
- CSTA, RAD51C (PMID 27825931)
- HDAC2, KAT2A (PMID 25574600)
- ABCG2 (PMID 22214486)
- CYP1A1 (PMID 11678611)
- ID2 (PMID 25076250)
- LRRFIP1 (PMID 25258189)
- MMP14 (PMID 21969006)
- TP53INP1 (PMID 19763917)
- TYMS (PMID 20501625)

Arsenic Trioxide results in increased phosphorylation of protein:
- ATF2, STAT5A (PMID 29266867)
- ATF6, ERN1 (PMID 34560123)
- CHEK1, H2AX (PMID 16891316)
- EIF4EBP1, RPS6KB1 (PMID 18048359)
- MAPK1, MAPK3 (PMID 16283431)
- MAPK14, MLKL (PMID 36509116)
- MAPK8, MAPK9 (PMID 18412143)
- AKT1 (PMID 25791921)
- BCL2 (PMID 12181429)
- BUB1B (PMID 19371599)
- EGFR (PMID 22532027)
- EIF2AK2 (PMID 29486283)
- EIF2S1 (PMID 25258189)
- EIF4E (PMID 29042487)
- ELK1 (PMID 32683294)
- GSK3B (PMID 21278055)
- HSF1 (PMID 15978632)
- IRS1 (PMID 30362509)
- JAK1 (PMID 19951532)
- JUN (PMID 15637062)
- PLK1 (PMID 31597699)
- RELA (PMID 31734849)
- RXRA (PMID 16184197)
- RPS6KB1 (PMID 25758096)
- SQSTM1 (PMID 39152142)
- SRC (PMID 18588940)
- STAT3 (PMID 29396848)
- SYK (PMID 19925860)
- TP53 (PMID 29944906)

Arsenic Trioxide results in increased activity of protein:
- MAPK11, MAPKAPK2, RAC1 (PMID 12239215)
- MAPK1, MAPK3 (PMID 12754411)
- MAPK8, PARP1 (PMID 11304686)
- AKT1 (PMID 19457607)
- ATR (PMID 16891316)
- BAX (PMID 15665116)
- BID (PMID 20605902)
- CASP1 (PMID 9734658)
- CASP10 (PMID 12388546)
- CASP3 (PMID 10428472)
- CASP4 (PMID 20138156)
- CASP7 (PMID 12181429)
- CASP8 (PMID 10721769)
- CASP9 (PMID 12148893)
- CTSB (PMID 30338810)
- EP300 (PMID 15031205)
- GLB1 (PMID 31734849)
- GPT (PMID 29751151)
- HSF1 (PMID 34170685)
- IFNG (PMID 14668793)
- IL24 (PMID 14678967)
- JUN (PMID 16646077)
- MAPK9 (PMID 12296996)
- MKNK1 (PMID 29042487)
- MMP2 (PMID 30748021)

Arsenic Trioxide results in decreased activity of protein:
- MAP2K1, MAP2K2, MAPK1, MAPK3 (PMID 11304686)
- DNMT1, DNMT3A, DNMT3B (PMID 20596618)
- CDK1, CDK6 (PMID 10850458)
- GPX1, SOD1 (PMID 16867262)
- PDPK1, RPS6KB1 (PMID 14633726)
- AR (PMID 19131511)
- CAT (PMID 21308489)
- CTSB (PMID 27039805)
- HK2 (PMID 26598702)
- KCNH2 (PMID 25107562)
- MMP2 (PMID 18294404)
- MMP9 (PMID 21969006)
- NFKB1 (PMID 18922898)
- NOTCH1 (PMID 23542114)
- PLG (PMID 19781379)
- RELA (PMID 16105982)
- SHH (PMID 23861973)
- SP1 (PMID 11714746)
- TERT (PMID 12962562)
- TPO (PMID 25595679)
- TXNRD1 (PMID 17640917)

Arsenic Trioxide affects the expression of protein:
- BCL2, CASP3, CCNE1 (PMID 12962562)
- CTNNB1, MYC, WNT1 (PMID 38797699)
- TK1, TYMS (PMID 25335113)
- AKAP9 (PMID 15894607)
- AQP9 (PMID 19100828)
- BAX (PMID 16010437)
- BCL2L1 (PMID 23770046)
- BCL2L11 (PMID 36509116)
- CDKN1A (PMID 20200477)
- DPYSL2 (PMID 19364129)
- F3 (PMID 11798557)
- FOS (PMID 19444595)
- ID2 (PMID 25076250)
- IL4 (PMID 18357729)
- RELA (PMID 29274627)
- SERPINB2 (PMID 14619570)
- SOD2 (PMID 18588940)
- SQSTM1 (PMID 33462182)
- XIAP (PMID 18359480)

Arsenic Trioxide affects the methylation of promoter:
- CHD2, CTCF, E2F1, E2F6, EGR1, ELF1, FOXA1, GATA2, HEY1, IRF4, MAFK, MAX, MYC, NRF1, RAD21, SETDB1, SIN3A, SP1, STAT3, TAF1, TBP, YY1 (PMID 26046465)

Arsenic Trioxide results in decreased methylation of promoter:
- CCND1, CCNE1, CCNF, CDKN1A, GADD45A, RBL1 (PMID 29159499)
- ATF3, CEBPB, ELK4, ZBTB33 (PMID 26046465)
- CDH1, GSTP1, RASSF1 (PMID 16613325)
- CDKN2A (PMID 16008847)
- DACT1 (PMID 21176356)
- ECRG4 (PMID 22325214)
- ESR1 (PMID 21687957)
- MEG3 (PMID 37424815)
- PTPN6 (PMID 19950550)
- PYCARD (PMID 24993472)
- SFRP1 (PMID 26966376)

Arsenic Trioxide results in decreased phosphorylation of protein:
- MAP2K1, MAPK1, MAPK3 (PMID 20592496)
- EIF4EBP1, GSK3B (PMID 25416439)
- MTOR, RPS6KB1 (PMID 21594580)
- AKT1 (PMID 16434995)
- ATM (PMID 31597699)
- BAD (PMID 23239002)
- FLT3 (PMID 17121903)
- GYS1 (PMID 30362509)
- JAK2 (PMID 29409467)
- JUN (PMID 21278055)
- KIT (PMID 19950550)
- NFKBIA (PMID 11739184)
- PLCG2 (PMID 20129490)
- RB1 (PMID 12480548)
- RELA (PMID 30612216)
- STAT3 (PMID 25196641)

Arsenic Trioxide results in increased cleavage of protein:
- CASP3, CASP7, CASP9 (PMID 12480548)
- CAPN1, CASP4 (PMID 25258189)
- CASP8, EIF4G2 (PMID 18491231)
- BAX (PMID 16020671)
- BCL2 (PMID 11739184)
- BID (PMID 10648417)
- CASP12 (PMID 19695276)
- CTNNB1 (PMID 12181429)
- DBNL (PMID 15637062)
- GSDME (PMID 36801614)
- MAP1LC3B (PMID 30677399)
- PARP1 (PMID 10382944)
- RIPK1 (PMID 15314284)

Arsenic Trioxide results in increased sumoylation of protein:
- ARID1A, ACTR5, ATN1, CBX4, CDKN1A, CHTF18, DTL, GTF2A1, MUS81, NTRK2, RERE, S100A8, SUMO2, ZNF281 (PMID 28318385)
- MECOM (PMID 23770046)
- PML (PMID 17081986)

Arsenic Trioxide affects the localization of protein:
- BACH1, NFE2L2 (PMID 19350554)
- NCF2, RAC1 (PMID 18424721)
- RNF4, SUMO2 (PMID 20943951)
- AIFM1 (PMID 15131059)
- BAX (PMID 17673311)
- FOXO3 (PMID 31421153)
- NFKB1 (PMID 25410152)
- PML (PMID 15622748)
- RELA (PMID 15547942)
- SLC2A1 (PMID 35714947)
- STAT3 (PMID 34108876)
- SUMO1 (PMID 29774349)

Arsenic Trioxide results in increased expression of:
- FAS, FASLG (PMID 12975549)
- HMOX1, PTGS2 (PMID 23649692)
- MMP9, VEGFA (PMID 15949266)
- BAX (PMID 27039805)
- BECN1 (PMID 25110043)
- CASP2 (PMID 9801394)
- CASP3 (PMID 16569477)
- ICAM1 (PMID 12083632)
- MALAT1 (PMID 40041754)
- MIR21 (PMID 38295932)
- SLC25A28 (PMID 25256833)
- TNFRSF10B (PMID 19939880)

Arsenic Trioxide results in decreased expression of:
- BCL2, BIRC5, MCL1, VEGFA (PMID 21473291)
- DLL4, HIF1A, NOTCH1 (PMID 25088040)
- DNMT3A, DNMT3B (PMID 20416177)
- FLT1, KDR (PMID 18161919)
- CYP24A1 (PMID 15781666)
- NFKBIA (PMID 15476326)
- NTRK1 (PMID 16569477)
- PTGS2 (PMID 15547942)

Arsenic Trioxide results in increased expression of protein modified form:
- CASP3, CASP8 (PMID 20953137)
- EIF2AK3, EIF2S1 (PMID 22922937)
- CASP1 (PMID 35226250)
- H2AX (PMID 28265077)
- JUN (PMID 24956101)
- MAP1LC3B (PMID 32284743)
- PARP1 (PMID 27430728)
- PML (PMID 20943951)

Arsenic Trioxide results in increased secretion of protein:
- CXCL8, IL6, TNF (PMID 24140498)
- IL10, TGFB1 (PMID 34108876)
- IL18, IL1B (PMID 35226250)
- CCL18 (PMID 18424721)
- CYCS (PMID 38275666)
- HMGB1 (PMID 27807322)

Arsenic Trioxide results in increased degradation of protein:
- BCL2 (PMID 19468689)
- BCL2L11 (PMID 36509116)
- CASP3 (PMID 10850458)
- KCNH2 (PMID 28521025)
- PARP1 (PMID 16166054)
- PML (PMID 20378816)
- RARA (PMID 17018029)
- SHMT1 (PMID 28265077)
- TP53 (PMID 19457607)

Arsenic Trioxide results in decreased expression of protein modified form:
- ATM (PMID 28318385)
- CDK1 (PMID 19825857)
- KIT (PMID 19619438)
- PIK3R1 (PMID 34042274)
- RB1 (PMID 20953137)
- RELA (PMID 25196641)
- RPS6KB1 (PMID 20574048)
- SRC (PMID 27794399)

Arsenic Trioxide results in decreased methylation of gene:
- CDKN2A (PMID 15191659)
- CDKN2B (PMID 12679007)
- DLC1 (PMID 25534098)
- ESR1 (PMID 23159075)
- MIR491 (PMID 25196641)
- RASSF1 (PMID 20079060)
- SFRP1 (PMID 28565807)
- SOCS1 (PMID 19000444)

Arsenic Trioxide results in increased expression of gene mutant form:
- CSF1R, ERBB2, ERBB4, FLT3, KDR, KIT, SMARCB1, TP53 (PMID 38746032)

Arsenic Trioxide results in decreased expression of protein mutant form:
- ABL1, BCR (PMID 14633726)
- PML, RARA (PMID 27189198)
- TP53 (PMID 21454520)

Arsenic Trioxide results in decreased secretion of protein:
- IL17A, MMP13 (PMID 34108876)
- IL13 (PMID 19080345)
- IL6 (PMID 25196641)
- VEGFA (PMID 36229210)

Arsenic Trioxide results in increased oxidation of protein:
- PPIF, PRDX3, TXN2 (PMID 26975474)
- TXN (PMID 17640917)
- TXN (PMID 18922898)

Arsenic Trioxide results in increased degradation of protein mutant form:
- PML, RARA (PMID 15748426)
- BCR (PMID 22898604)
- FLT3 (PMID 32284743)

Arsenic Trioxide results in increased methylation of promoter:
- HDAC2, SPI1, USF1, USF2 (PMID 26046465)

Arsenic Trioxide binds to protein:
- MKNK1 (PMID 29042487)
- PML (PMID 20378816)
- SQSTM1 (PMID 30237564)
- YWHAH (PMID 30572915)

Arsenic Trioxide results in decreased expression of protein alternative form:
- CAB39L (PMID 29059232)
- CD44 (PMID 22391160)
- CFLAR (PMID 16434995)

Arsenic Trioxide affects the activity of protein:
- CASP3 (PMID 20632473)
- CASP8 (PMID 16010437)
- TYMS (PMID 25335113)

Arsenic Trioxide affects the expression of:
- BAX, TP53 (PMID 11775218)

Arsenic Trioxide results in increased expression of gene:
- CDKN1B, CDKN2A (PMID 21544632)

Arsenic Trioxide results in increased expression of mRNA alternative form:
- EDNRB (PMID 19128835)
- XBP1 (PMID 23883479)

Arsenic Trioxide results in decreased phosphorylation of protein mutant form:
- FGFR1, ZMYM2 (PMID 17027752)

Arsenic Trioxide results in decreased localization of protein:
- HTRA2 (PMID 23041229)
- KCNH2 (PMID 15213294)

Arsenic Trioxide results in decreased expression of mRNA mutant form:
- PML, RARA (PMID 27770503)

Arsenic Trioxide affects the stability of protein:
- AKT1 (PMID 18566239)

Arsenic Trioxide affects the folding of protein:
- BCL2 (PMID 20403207)

Arsenic Trioxide affects the cleavage of protein:
- BID (PMID 15131059)

Arsenic Trioxide analog results in increased activity of protein:
- CASP3 (PMID 22753750)

Arsenic Trioxide results in decreased activity of promoter:
- CCND1 (PMID 17617380)

Arsenic Trioxide results in decreased expression of mRNA alternative form:
- CD44 (PMID 22391160)

Arsenic Trioxide results in increased stability of protein:
- CDKN1A (PMID 21278055)

Arsenic Trioxide affects the phosphorylation of protein:
- JUN (PMID 25335113)

Arsenic Trioxide results in decreased degradation of protein:
- NFKBIA (PMID 15547942)

Arsenic Trioxide affects the localization of protein modified form:
- PARP1 (PMID 15131059)

Arsenic Trioxide analog binds to protein:
- PIN1 (PMID 30093655)

Arsenic Trioxide affects the metabolism of protein:
- PML (PMID 21217775)

Arsenic Trioxide binds to protein modified form:
- PML (PMID 15748426)

Arsenic Trioxide results in increased sumoylation of protein alternative form:
- PML (PMID 23028697)

Arsenic Trioxide results in increased ubiquitination of protein:
- PML (PMID 20378816)

Arsenic Trioxide results in increased ubiquitination of protein alternative form:
- PML (PMID 23028697)

Arsenic Trioxide affects the activity of:
- PPM1D (PMID 18482988)

Arsenic Trioxide results in decreased activity of protein mutant form:
- SMO (PMID 24859340)

Arsenic Trioxide results in decreased activity of mRNA:
- TERT (PMID 17275888)

Arsenic Trioxide results in decreased expression of gene:
- TERT (PMID 21544632)

Arsenic Trioxide results in increased splicing of mRNA:
- XBP1 (PMID 22922937)

Interactions in context:
- Arsenic Trioxide inhibits the reaction [4-aminophenylarsenoxide binds to A1CF protein] (PMID 26598702)
- Arsenic Trioxide inhibits the reaction [4-aminophenylarsenoxide binds to AAMP protein] (PMID 26598702)
- Arsenic Trioxide inhibits the reaction [[Alitretinoin co-treated with 22-hydroxycholesterol] results in increased expression of ABCA1 mRNA] (PMID 16184197)
- Arsenic Trioxide inhibits the reaction [[Alitretinoin co-treated with 22-hydroxycholesterol] results in increased expression of ABCA1 protein] (PMID 16184197)
- ABCC1 gene mutant form results in increased susceptibility to Arsenic Trioxide (PMID 30815697)
- ABCC1 protein results in decreased susceptibility to Arsenic Trioxide (PMID 11331074, 20707922, 21783896)
- ABCC1 protein results in decreased uptake of and results in decreased susceptibility to Arsenic Trioxide (PMID 23052202)
- ABCC1 protein results in increased secretion of Arsenic Trioxide (PMID 12018890)
- Glutathione affects the reaction [ABCC1 protein results in increased secretion of Arsenic Trioxide] (PMID 12018890)
- Proanthocyanidins inhibits the reaction [Arsenic Trioxide results in decreased expression of ABCC1 protein] (PMID 31355259)
- verlukast inhibits the reaction [ABCC1 protein results in decreased susceptibility to Arsenic Trioxide] (PMID 11331074)
- verlukast inhibits the reaction [ABCC1 protein results in decreased uptake of and results in decreased susceptibility to Arsenic Trioxide] (PMID 23052202)
- [verlukast results in decreased activity of ABCC1 protein] which results in increased susceptibility to Arsenic Trioxide (PMID 18633430)
- ABCC2 protein results in decreased susceptibility to Arsenic Trioxide (PMID 21783896)
- ABCC3 protein results in decreased susceptibility to Arsenic Trioxide (PMID 20707922)
- ABCC4 promotes the reaction [[Arsenic Trioxide co-treated with Torsemide] results in increased abundance of arsenite] (PMID 37172335)
- ABCC4 promotes the reaction [[Arsenic Trioxide co-treated with Torsemide] results in increased abundance of Cacodylic Acid] (PMID 37172335)
- ABCC4 promotes the reaction [[Arsenic Trioxide co-treated with Torsemide] results in increased abundance of monomethylarsonic acid] (PMID 37172335)
- [Arsenic Trioxide co-treated with Torsemide] results in decreased expression of ABCC4 mRNA (PMID 37172335)
- prolinedithiocarbamate inhibits the reaction [Arsenic Trioxide results in increased expression of ABCG2 mRNA] (PMID 29274627)
- prolinedithiocarbamate inhibits the reaction [Arsenic Trioxide results in increased expression of ABCG2 protein] (PMID 29274627)
- TNF protein promotes the reaction [Arsenic Trioxide results in increased expression of ABCG2 mRNA] (PMID 29274627)
- TNF protein promotes the reaction [Arsenic Trioxide results in increased expression of ABCG2 protein] (PMID 29274627)
- Arsenic Trioxide inhibits the reaction [4-aminophenylarsenoxide binds to ABHD12B protein] (PMID 26598702)
- Arsenic Trioxide inhibits the reaction [4-aminophenylarsenoxide binds to ABHD5 protein] (PMID 26598702)
- ABL1 protein affects the susceptibility to Arsenic Trioxide (PMID 10648417)
- [Arsenic Trioxide co-treated with Bortezomib] results in decreased expression of ABL1 protein (PMID 17495969)
- Arsenic Trioxide promotes the reaction [ABL1 protein mutant form binds to BECN1 protein] (PMID 33070465)
- Arsenic Trioxide promotes the reaction [ABL1 protein mutant form binds to YWHAQ protein] (PMID 33070465)
- Arsenic Trioxide results in decreased expression of and affects the localization of ABL1 protein mutant form (PMID 33070465)
- Arsenic Trioxide results in decreased expression of [BCR protein mutant form binds to ABL1 protein mutant form] (PMID 24129092)
- [nilotinib co-treated with Arsenic Trioxide] results in decreased phosphorylation of ABL1 protein (PMID 23883479)
- [Tretinoin co-treated with Arsenic Trioxide] results in increased expression of ABL1 mRNA (PMID 15894607)
- ABLIM1 protein results in decreased susceptibility to Arsenic Trioxide (PMID 20707922)
- [Arsenic Trioxide co-treated with Tretinoin] results in increased expression of ACACB mRNA (PMID 38179723)
- Arsenic Trioxide inhibits the reaction [4-aminophenylarsenoxide binds to ACOX1 protein] (PMID 26598702)
- Arsenic Trioxide inhibits the reaction [4-aminophenylarsenoxide binds to ACSBG1 protein] (PMID 26598702)
- Dasatinib inhibits the reaction [Arsenic Trioxide results in increased expression of ACSL1 mRNA] (PMID 29266867)
- 3-methyladenine inhibits the reaction [Arsenic Trioxide results in increased expression of ACTA2 protein] (PMID 30677399)
- Arsenic Trioxide inhibits the reaction [TGFB1 protein results in increased expression of ACTA2 mRNA] (PMID 24762191, 30317545, 35276128)
- Arsenic Trioxide inhibits the reaction [TGFB1 protein results in increased expression of ACTA2 protein] (PMID 24762191, 30317545, 35276128)
- Diosgenin inhibits the reaction [Arsenic Trioxide results in increased expression of ACTA2 protein] (PMID 39059093)
- MK-886 inhibits the reaction [Arsenic Trioxide results in increased expression of ACTA2 protein] (PMID 30677399)
- NFE2L2 protein affects the reaction [Arsenic Trioxide results in decreased expression of ACTA2 protein] (PMID 30317545)
- NR3C1 promotes the reaction [Diosgenin inhibits the reaction [Arsenic Trioxide results in increased expression of ACTA2 protein]] (PMID 39059093)
- PML protein affects the reaction [Arsenic Trioxide results in increased expression of ACTA2 protein] (PMID 32240679)
- RNF4 protein affects the reaction [Arsenic Trioxide results in increased expression of ACTA2 mRNA] (PMID 32240679)
- Taurine inhibits the reaction [Arsenic Trioxide results in increased expression of ACTA2 protein] (PMID 30677399)
- UBE2I protein affects the reaction [Arsenic Trioxide results in increased expression of ACTA2 mRNA] (PMID 32240679)
- [Tretinoin co-treated with Arsenic Trioxide] results in increased expression of ACTG2 mRNA (PMID 15894607)
- [Tretinoin co-treated with Arsenic Trioxide] results in increased expression of ACTR3 protein (PMID 15894607)
- [Tretinoin co-treated with Arsenic Trioxide] results in decreased expression of ADAMTS4 mRNA (PMID 15894607)
- ADAP1 protein results in decreased susceptibility to Arsenic Trioxide (PMID 20707922)
- Arsenic Trioxide inhibits the reaction [4-aminophenylarsenoxide binds to ADAT3 protein] (PMID 26598702)
- Arsenic Trioxide inhibits the reaction [4-aminophenylarsenoxide binds to ADH1B protein] (PMID 26598702)
- Arsenic Trioxide inhibits the reaction [4-aminophenylarsenoxide binds to ADH5 protein] (PMID 26598702)
- RNF4 protein affects the reaction [Arsenic Trioxide results in increased expression of ADIPOQ mRNA] (PMID 32240679)
- UBE2I protein affects the reaction [Arsenic Trioxide results in increased expression of ADIPOQ mRNA] (PMID 32240679)
- Bortezomib inhibits the reaction [Arsenic Trioxide results in decreased expression of ADM mRNA] (PMID 20471514)
- Arsenic Trioxide inhibits the reaction [4-aminophenylarsenoxide binds to ADSL protein] (PMID 26598702)
- [Tretinoin co-treated with Arsenic Trioxide] results in decreased expression of AFDN mRNA (PMID 15894607)
- AFTPH protein results in decreased susceptibility to Arsenic Trioxide (PMID 20707922)
- Arsenic Trioxide inhibits the reaction [AGO2 protein binds to SESN2 mRNA] (PMID 29662624)
- AGPAT2 protein results in decreased susceptibility to Arsenic Trioxide (PMID 20707922)
- Arsenic Trioxide inhibits the reaction [Dasatinib results in increased expression of AGPS mRNA] (PMID 29266867)
- AGR2 protein results in decreased susceptibility to Arsenic Trioxide (PMID 20707922)
- [Arsenic Trioxide co-treated with apatinib] results in decreased expression of AGRN mRNA (PMID 39223679)
- Arsenic Trioxide inhibits the reaction [4-aminophenylarsenoxide binds to AHCYL2 protein] (PMID 26598702)
- Imatinib Mesylate promotes the reaction [Arsenic Trioxide results in decreased expression of AICDA protein] (PMID 21570118)
- 2-(4-nitrophenyl)-4-(4-fluorophenyl)-5-(4-pyridinyl)-1H-imidazole inhibits the reaction [Arsenic Trioxide affects the localization of AIFM1 protein] (PMID 18412143)
- Acetylcysteine inhibits the reaction [Arsenic Trioxide affects the localization of AIFM1 protein] (PMID 18412143)
- BAX mutant form inhibits the reaction [Arsenic Trioxide affects the localization of AIFM1 protein] (PMID 18412143)
- pyrazolanthrone inhibits the reaction [Arsenic Trioxide affects the localization of AIFM1 protein] (PMID 18412143)
- [Tretinoin co-treated with Arsenic Trioxide] results in decreased expression of AKAP9 protein (PMID 15894607)
- Arsenic Trioxide inhibits the reaction [4-aminophenylarsenoxide binds to AKR1A1 protein] (PMID 26598702)
- AKR1B10 protein results in decreased susceptibility to Arsenic Trioxide (PMID 20707922)
- AKR1C1 protein results in decreased susceptibility to Arsenic Trioxide (PMID 20707922)
- [Arsenic Trioxide co-treated with Bortezomib] results in increased expression of AKR1C1 mRNA (PMID 25913414)
- Arsenic Trioxide inhibits the reaction [4-aminophenylarsenoxide binds to AKR1C1 protein] (PMID 26598702)
- AKR1C2 protein results in decreased susceptibility to Arsenic Trioxide (PMID 20707922)
- Arsenic Trioxide inhibits the reaction [4-aminophenylarsenoxide binds to AKR1C2 protein] (PMID 26598702)
- AKR1C3 protein results in decreased susceptibility to Arsenic Trioxide (PMID 20707922)
- Arsenic Trioxide inhibits the reaction [4-aminophenylarsenoxide binds to AKR1C3 protein] (PMID 26598702)
- Arsenic Trioxide inhibits the reaction [4-aminophenylarsenoxide binds to AKR1C4 protein] (PMID 26598702)
- Arsenic Trioxide inhibits the reaction [4-aminophenylarsenoxide binds to AKR7A3 protein] (PMID 26598702)
- 2-(4-morpholinyl)-8-phenyl-4H-1-benzopyran-4-one promotes the reaction [Arsenic Trioxide results in decreased phosphorylation of AKT1 protein] (PMID 20657188, 21594580, 21655183)
- 4-amino-5-(4-methylphenyl)-7-(tert-butyl)pyrazolo(3,4-d)pyrimidine inhibits the reaction [Arsenic Trioxide results in increased phosphorylation of AKT1 protein] (PMID 25791921)
- Acetylcysteine inhibits the reaction [Arsenic Trioxide results in decreased activity of AKT1 protein] (PMID 12168106)
- Acetylcysteine inhibits the reaction [Arsenic Trioxide results in decreased phosphorylation of AKT1 protein] (PMID 32305283)
- AKT1 mutant form promotes the reaction [Arsenic Trioxide results in increased cleavage of CASP3 protein] (PMID 21655183)
- AKT1 mutant form promotes the reaction [Arsenic Trioxide results in increased cleavage of CASP9 protein] (PMID 21655183)
- AKT1 protein affects the reaction [Arsenic Trioxide affects the localization of SLC2A1 protein] (PMID 35714947)
- AKT1 protein affects the reaction [Arsenic Trioxide results in increased expression of CCND1 protein] (PMID 20862710)
- AKT1 protein affects the reaction [Arsenic Trioxide results in increased expression of CDC6 protein] (PMID 20862710)
- [AKT1 protein co-treated with 4-(4-fluorophenyl)-2-(4-hydroxyphenyl)-5-(4-pyridyl)imidazole] inhibits the reaction [Arsenic Trioxide results in decreased expression of MCL1 protein] (PMID 32305283)
- AKT1 protein inhibits the reaction [Arsenic Trioxide results in decreased phosphorylation of GSK3B protein] (PMID 32305283)
- AKT1 protein inhibits the reaction [Arsenic Trioxide results in increased phosphorylation of MAPK1 protein] (PMID 32305283)
- AKT1 protein inhibits the reaction [Arsenic Trioxide results in increased phosphorylation of MAPK3 protein] (PMID 32305283)
- AKT1 protein promotes the reaction [Arsenic Trioxide results in increased expression of TGIF1 mRNA] (PMID 21649584)
- AKT1 protein results in decreased susceptibility to Arsenic Trioxide (PMID 18048359, 18566239)
- AKT1 results in decreased susceptibility to Arsenic Trioxide (PMID 16115127, 21655183)
- Arsenic Trioxide affects the reaction [temsirolimus results in increased phosphorylation of AKT1 protein] (PMID 24392034)
- [Arsenic Trioxide co-treated with IFNA2 protein co-treated with Docosahexaenoic Acids co-treated with Emodin] results in decreased expression of AKT1 protein (PMID 17077332)
- Arsenic Trioxide inhibits the reaction [AKT1 protein binds to MAPK8IP1 protein] (PMID 18566239)
- Arsenic Trioxide inhibits the reaction [lonidamine results in increased phosphorylation of AKT1 protein] (PMID 21889928)
- Arsenic Trioxide inhibits the reaction [Sirolimus results in increased phosphorylation of AKT1 protein] (PMID 24392034)
- Arsenic Trioxide inhibits the reaction [TGFB1 protein results in increased phosphorylation of AKT1 protein] (PMID 24762191)
- Arsenic Trioxide promotes the reaction [2-(4-morpholinyl)-8-phenyl-4H-1-benzopyran-4-one results in decreased phosphorylation of AKT1 protein] (PMID 21655183)
- Arsenic Trioxide promotes the reaction [AKT1 protein binds to PPP2CA protein] (PMID 21655183)
- Arsenic Trioxide promotes the reaction [Curcumin results in decreased phosphorylation of AKT1 protein] (PMID 20605902)
- Arsenic Trioxide promotes the reaction [tanespimycin results in decreased expression of AKT1 protein] (PMID 18566239)
- Arsenic Trioxide promotes the reaction [Tretinoin results in decreased expression of AKT1 protein] (PMID 30093655)
- Arsenic Trioxide results in decreased activity of and results in decreased expression of AKT1 protein (PMID 18566239)
- Arsenic Trioxide results in decreased phosphorylation of and results in decreased activity of AKT1 protein (PMID 12168106, 20534739)
- [Arsenic Trioxide results in increased expression of BCL2L11 protein] which results in decreased phosphorylation of AKT1 protein (PMID 21655183)
- Arsenic Trioxide results in increased phosphorylation of and results in increased activity of AKT1 protein (PMID 16882451, 20200477, 20862710)
- aspartyl-glutamyl-valyl-aspartal inhibits the reaction [Arsenic Trioxide promotes the reaction [AKT1 protein binds to PPP2CA protein]] (PMID 21655183)
- [aspartyl-glutamyl-valyl-aspartal results in decreased activity of CASP3 protein] inhibits the reaction [Arsenic Trioxide results in decreased phosphorylation of AKT1 protein] (PMID 21655183)
- benzyloxycarbonyl-valyl-alanyl-aspartic acid inhibits the reaction [Arsenic Trioxide results in decreased expression of AKT1 protein] (PMID 18566239)
- [Bortezomib results in decreased activity of CBL protein] promotes the reaction [Arsenic Trioxide results in increased activity of AKT1 protein] (PMID 19457607)
- Gemcitabine promotes the reaction [Arsenic Trioxide results in decreased phosphorylation of AKT1 protein] (PMID 36400307)
- Genistein inhibits the reaction [Arsenic Trioxide results in increased phosphorylation of and results in increased activity of AKT1 protein] (PMID 21078540)
- MAPK8 protein affects the reaction [Arsenic Trioxide results in decreased phosphorylation of and results in decreased activity of AKT1 protein] (PMID 20534739)
- NSC 680410 promotes the reaction [Arsenic Trioxide results in decreased phosphorylation of AKT1 protein] (PMID 32305283)
- Okadaic Acid inhibits the reaction [Arsenic Trioxide promotes the reaction [AKT1 protein binds to PPP2CA protein]] (PMID 21655183)
- Okadaic Acid inhibits the reaction [Arsenic Trioxide results in decreased phosphorylation of AKT1 protein] (PMID 21655183)
- Palmitic Acid inhibits the reaction [Arsenic Trioxide results in decreased phosphorylation of AKT1 protein] (PMID 30362509)
- pyrazolanthrone inhibits the reaction [Arsenic Trioxide results in decreased phosphorylation of and results in decreased activity of AKT1 protein] (PMID 20534739)
